AgtA (agtA, PA0603)

Organism: Pseudomonas aeruginosa PAO1
Location: Cytoplasmic Membrane
General function: polyamine transport, transport
Specific function: polyamine-transporting ATPase activity, transporter activity, ATP binding, hydrolase activity, acting on acid anhydrides, catalyzing transmembrane movement of substances, ATPase activity